Reaction: neoisomenthol + NADP(+) = H(+) + (2R,5R)-isomenthone + NADPH
Mass and charge balanced.
Compounds:
- neoisomenthol (MNXM12445; chebi:18451), C10H20O, charge 0, SMILES CC(C)[C@H]1CC[C@@H](C)C[C@H]1O
- NADP(+) (MNXM5; chebi:58349), C21H25N7O17P3, charge -3, SMILES NC(=O)C1=CC=C[N+]([C@@H]2O[C@H](COP(=O)([O-])OP(=O)([O-])OC[C@H]3O[C@@H](N4C=NC5=C4N=CN=C5N)[C@H](OP(=O)([O-])[O-])[C@@H]3O)[C@@H](O)[C@H]2O)=C1
- H(+) (MNXM1; mnx:PROTON), H, charge 1, SMILES [H+]
- (2R,5R)-isomenthone (MNXM733362; chebi:36492), C10H18O, charge 0, SMILES CC(C)[C@H]1CC[C@@H](C)CC1=O
- NADPH (MNXM738702; chebi:57783), C21H26N7O17P3, charge -4, SMILES NC(=O)C1=CN([C@@H]2O[C@H](COP(=O)([O-])OP(=O)([O-])OC[C@H]3O[C@@H](N4C=NC5=C4N=CN=C5N)[C@H](OP(=O)([O-])[O-])[C@@H]3O)[C@@H](O)[C@H]2O)C=CC1

The same reaction in each source database:
- MetaCyc: H+ + (+)-isomenthone + NADPH => (+)-neoisomenthol + NADP+
- ModelSEED: NADPH + H+ + (+)-Isomenthone = NADP + (+)-neoisomenthol

Names: RXN-5166.c

Source identifiers: MetaCyc RXN-5166, ModelSEED rxn24058
MetaNetX MNXR121788
